Relations of Homo sapiens 5beta-Cholestane-3alpha,7alpha,12alpha,23,25-pentol in Recon X, through Pathway Commons
These relations were computed from reaction records, so a cited paper may support only one of the underlying steps.

5beta-Cholestane-3alpha,7alpha,12alpha,23,25-pentol is produced from 5beta-cholestane-3alpha,7alpha,12alpha,25-tetrol [PMID 9931427, 10706592, 11454857].